MNXR177021: RXN-7866.c

Reaction: cannabidiolate (MNXM45385) = cannabinerolate (MNXM8367)
Not balanced or not checked.
Compounds:
- cannabidiolate (MNXM45385; chebi:67136), C22H29O4, charge -1, SMILES C=C(C)[C@@H]1CCC(C)=C[C@H]1C1=C(O)C=C(CCCCC)C(C(=O)[O-])=C1O
- cannabinerolate (MNXM8367; chebi:66961), C22H31O4, charge -1, SMILES CCCCCC1=CC(O)=C(C/C=C(/C)CCC=C(C)C)C(O)=C1C(=O)[O-]
EC numbers: 1.3.-.-

The same reaction in each source database:
- ModelSEED rxn24488 (RXN-7866.c): CBNRA = 2 H+ + Cannabidiolic acid
